KHSRP (KH-type splicing regulatory protein)
Signalling relations curated in SPIKE. Organism: Homo sapiens.

Upstream: ATM regulates (effect not stated) KHSRP by phosphorylation [Matsuoka 2007, PMID 17525332]
Downstream: KHSRP activates (+) MIR21 [Suzuki 2011, PMID 20876186] [Trabucchi 2009, PMID 19458619]
Downstream: KHSRP activates (+) let-7 [Trabucchi 2009, PMID 19458619] [Suzuki 2011, PMID 20876186]
Downstream: KHSRP activates (+) MIR1-1 [Suzuki 2011, PMID 20876186] [Trabucchi 2009, PMID 19458619]
Interacts with: PTBP1 (IP) [PMID 16713569]; ARF6 (Y2H) [PMID 17145710]; BCAR3 (Y2H) [PMID 17145710]; PUF60 (IP) [PMID 17353931]; GABARAPL2 (Y2H) [PMID 17145710]; CPSF6 (IP) [PMID 16713569]; HNRNPF (IP) [PMID 16713569]; TRAF6 (Y2H) [PMID 17145710]